Glycan: (Gal)2 (GlcNAc)4 (LFuc)3 (Man)3
KEGG glycan G04211

Properties:
  Mass: 2079.9
  Composition: (Gal)2 (GlcNAc)4 (LFuc)3 (Man)3

Cross-references:
  CCSD
  GlyTouCan: G24346JZ
  JCGGDB: JCGG-STR010778
